Organism: Mus musculus
Source: UbiBrowser, known E3 ligase substrates

Substrates (5):
- Myc (Myc proto-oncogene, bHLH transcription factor): PMID 29899379
- Trim32 (tripartite motif-containing 32): PMID 22199232
- Abi2 (abl interactor 2): PMID 22199232
- Pias4 (protein inhibitor of activated STAT 4): PMID 22199232
- Dtnbp1 (dystrobrevin binding protein 1): PMID 22199232

E3 family: RING
E3 ubiquitin ligase: Trim32 (tripartite motif-containing 32)
